A logical model


Species
- Kinase suppressor of Ras: symbol Ksr; levels 0-1; fixed. KSR (Inactive kinase suppressor of Ras) activity is required downstream of  Torso pathway during the development of the fly embryo extremities, as well as downstream of EGF and Sevenless pathways during eye development, suggesting that it is a general constituent of RTK pathways (Therrien et al, 1995).  KSR facilitates the phosphorylation of DSOR1 and RL by RAF, and enhances the generation of activated RL.
- Son of sevenless: symbol Sos; levels 0-1. Son of sevenless (SOS) is a guanine nucleotide-releasing factor that activates RAS by promoting the exchange of GDP for GTP.
- Vascular endothelial growth factor: symbol Pvf2; levels 0-1; fixed. Vascular endothelial growth factor 2. Both PVF2 and PVF3 are expressed in the ventral midline,  where they are thought to act in a partially redundant manner as attractive cues for hemocytes migrating out of the head (Cho et al, 2002; Wood et al, 2006).  PVF2 and PVF3 have a similar expression pattern and may originate from a duplication, and are functionally similar to each other (Cho et al, 2002). Sims et al, 2009 further showed that PVF2 and PVF3 act redundantly to activate PVR.
- Sprouty: symbol Sty; levels 0-1; fixed. STY (Sprouty) protein has a conserved carboxy-terminal cysteine-rich domain that is necessary for their specific  localization and function. Sprouty is an intracellular protein, associated with the inner surface of the plasma membrane. Sprouty exerts its inhibitory effect on receptor tyrosine kinase (RTK) signaling by intercepting essential elements of the RAS/MAPK cascade through diverse mechanisms (Kim and Bar-Sagi, 2004).  Sprouty acts upstream of Ras1 and Raf, by recruiting Gap1 and blocking the ability of Drk to bind to its positive  effectors. The expression of Sprouty is dependent on th
- connector enhancer of ksr: symbol Cnk; levels 0-1; fixed. Connector Enhancer of KSR (CNK) activity is required for various RTK-mediated developmental events and affect cell proliferation/survival, differentiation and migration (Therrien et al, 1998; Baonza et al, 2000; Cabernard and Affolter, 2005).  CNK directly associates with the kinase domain of RAF via a short amino-acid sequence, called the RAF-interacting motif (RIM), and modulates RAF activity according to the RTK signalling status (Douziech et al, 2003; Laberge et al, 2005). Without signalling, CNK binding is inhibited by a second motif adjacent to the RIM, called the inhibitory sequence (IS
- Downstream of raf1 or Mek or MAPKK: symbol Dsor1; levels 0-1. Downstream of RAF1 (DSOR1) is the kinase responsible for the phosphorylation of Rolled, which can then enter the  nucleus.
- Vascular endothelial growth receptor: symbol Pvr; levels 0-1. Vascular endothelial growth receptor. In the embryonic hematopoietic system, PVR mediates anti-apoptotic survival of blood cells throughout embryonic development. PVR is also required for invasion into/migration within the  posterior end of the embryo (Bruckner et al, 2004). PVR is further required in the migration of the embryonic  salivary gland tissue. Finally, PVR is necessary for cell survival and for migration of the hemocytes throughout the embryo (Bruckner et al, 2004 and Harris et al, 2007).
- Moleskin ou Importin-7: symbol Msk; levels 0-1; fixed. The moleskin gene encodes Drosophila Importin-7 (DIM-7). MSK/DIM-7 is a member of the importin superfamily of nuclear importers, which can bind directly to the nuclear pore complex (Gorlich et al, 1997; Jakel et al, 1999). In Drosophila, MSK/DIM-7 is tyrosine phosphorylated in response to growth factor stimulation of RTKs, and it  physically binds Rolled (Lorenzen et al, 2001). MSK is a General RL Nuclear Import Factor.
- target genes: symbol Targets; levels 0-1. In the developing eye and in embryonic midline glial cells, EGFR antagonizes  apoptosis by MAPK-induced phosphorylation and inactivation of the pro-apoptotic protein HID (Bergmann et al 2002).  In the migrating follicle border cells of the egg chamber, EGFR mediates guided cell migration in response to attraction by the ligand Gurken produced in the egg  (Duchek and Rorth 2001).
- raspberry: symbol Ras; levels 0-1. Raspberry (RAS) is a molecular switch, cycling between an inactive GDP-bound and active GTP-bound form.  RAS promotes the activation of RAF, leading to the activation of DSOR1 and eventually that of the RL (Cabrita et al, 2003; Yan et al, 2009).
- Vascular endothelial growth factor: symbol Pvf3; levels 0-1; fixed. Vascular endothelial growth factor 2. For more information, see annotations for PVF2.
- Pointed: symbol Pnt; levels 0-1. The pointed (pnt) gene is a target of the signalling cascade acting downstream of Rolled/MAP Kinase.  It encodes two distinct protein isoforms, PNTP1 and PNTP2. Both isoforms act as effectors of the Ras/MAP kinase  pathway in multiple developmental contexts (eye, neural cells and the midline glial cells) (Klambt et al, 1993; Brunner et al, 1994; O'Neill et al, 1994; Roignant et al, 2006; Yogev et al, 2008; Salzer et al, 2010).
- Src42: levels 0-1; fixed. SRC oncogene at 42A (SRC42) acts as an intermediate kinase linking activated RTKs to CNK tyrosine  phosphorylation and suggested that this event is RAS-independent (Laberge et al, 2005).
- Anterior Open: symbol Aop; levels 0-1. Active RL (Rolled) down-regulates specific targets, including the transcriptional co-repressor Anterior Open  (AOP or YAN). Direct phosphorylation of AOP leads to its export from the nucleus and subsequent ubiquitin-mediated protein degradation (Rebay and Rubin, 1995). AOP inhibits RTKs targets genes.
- Downstream of receptor kinase: symbol Drk; levels 0-1. Downstream of receptor kinase (DRK) is the homolog of the adaptor molecule GRB2.  Upon ligand binding at receptor tyrosine kinases (RTKs), DRK recruits Son of sevenless (SOS), to activate RAS.
- Rolled: symbol Rl; levels 0-1. The RL (Rolled/MAPK) kinase is essential for the proper functioning of the RAS signaling pathway.  After phosphorylation by DSOR1 and translocation in the nucleus, RL phosphorylates Pointed P2 (PNTP2).
-  pole hole ou MAPKKK: symbol Raf; levels 0-1. RAF or Pole hole is a critical effector of the small GTPase RAS in cells. GTP-Ras activates the kinase RAF.  This initiates a kinase cascade in which RAF phosphorylates DSOR1, in the presence of the scaffold Protein Kinase  Suppressor of RAS (KSR).
- Vascular endothelial growth factor: symbol Pvf1; levels 0-1; fixed. Vascular endothelial growth factor 1. Three genes in the Drosophila genome code for PVR ligands: PVF1, PVF2, and PVF3. PVF1 contains a unique cysteine-rich CXCXC motifs not found in the other two ligands, and it has a distinct  expression pattern. The developing salivary gland is the strongest site of PVF1 expression, beginning at stage 12 and persisting through stage 17. Duchek and collaborators (2001) further proposed that PVF1 is secreted from the oocyte where it acts as a guidance factor for the border cells (McDonald et al, 2004; Harris et al, 2007).

Logical rules
- Son of sevenless: level 1 if Drk:1; otherwise 0
   inputs: Downstream of receptor kinase (activates)
   PMID 14515177, PMID 19366732
- Downstream of raf1 or Mek or MAPKK: level 1 if Raf:1; otherwise 0
   inputs:  pole hole ou MAPKKK (activates)
   PMID 16600911
- Vascular endothelial growth receptor: level 1 if Pvf1:1 or Pvf2:1 or Pvf3:1; otherwise 0
   inputs: Vascular endothelial growth factor (Pvf2) (activates), Vascular endothelial growth factor (Pvf3) (activates), Vascular endothelial growth factor (Pvf1) (activates)
   PMID 15239955, PMID 17462868
- target genes: level 1 if Pnt:1 and not Aop:1; otherwise 0
   inputs: Pointed (activates), Anterior Open (inhibits)
   PMID 11832242, PMID 11141565
- raspberry: level 1 if Sos:1 and not Sty:1; otherwise 0
   inputs: Son of sevenless (activates), Sprouty (inhibits)
   PMID 8978043, PMID 8951053, PMID 8824589, PMID 7749324, PMID 14515177, PMID 19366732
- Pointed: level 1 if Rl:1; otherwise 0
   inputs: Rolled (activates)
   PMID 8223245, PMID 8047146, PMID 8033205, PMID 9154002, PMID 12648473, PMID 16123311
- Anterior Open: level 1 if not Rl:1; otherwise 0
   inputs: Rolled (inhibits)
   PMID 7781063
- Downstream of receptor kinase: level 1 if Pvr:1; otherwise 0
   inputs: Vascular endothelial growth receptor (activates)
   PMID 14515177, PMID 19366732
- Rolled: level 1 if Dsor1:1 and Msk; otherwise 0
   inputs: Downstream of raf1 or Mek or MAPKK (activates), Moleskin ou Importin-7 (activates)
   PMID 16600911
-  pole hole ou MAPKKK: level 1 if Ras and Src42 and Cnk and Ksr; otherwise 0
   inputs: Kinase suppressor of Ras (activates), connector enhancer of ksr (activates), raspberry (activates), Src42 (activates)
   PMID 16600911

This is VEGF_Pathway_12Jun2013 (GINsim logical model, repository sybila/biodivine-boolean-models).

Publication: PMID 11595182, PMID 17462868, PMID 9809073, PMID 8033205, PMID 8047146, PMID 16651377, PMID 15239955

VEGF (also called PDGF or PVF) pathway participates in different developmental processes, 
including border cell migration, hemocyte migration and survival, thorax closure during 
metamorphosis, the rotation and dorsal closure of the male terminalia. and embryonic salivary 
gland tissue migration. 
The ability of PVR to activate the MAP-kinase pathway is important for control of cell growth 
and differentiation in other tissues. 
Three genes in the Drosophila genome code for PVR ligands: PVF1, PVF2, and PVF3. 
Binding of one of the ligands (PVF1, 2 or 3) to the receptor PVR triggers the canonical 
DRK/SOS/RAS/RAF/DSOR1/RL pathway (Ducheck et al., 2001; Brückner et al., 2004; Wood et al., 2006; Harris et al., 2007; Sims et al., 2009).. 
DOF is needed to assemble the PVR receptor and allow it to auto-phosphorylate, likely as an 
adaptor that links the receptor to RAS pathway. 
DOF is a cytoplasmic protein which is expressed ubiquitously only in cells that express the FGF
receptors. It contains an ankyrin repeat, a coiled-coil structure and many tyrosines within environments that suggest that if phosphorylated they act as binding sites for the SH2 domains of proteins such as DRK or CSW (Vincent et al, 1998). 
The SH2-domain-containing protein DRK recruits the guanine nucleotide exchange factor, Son 
of sevenless (SOS), to catalyze the exchange of GDP bound to RAS for GTP, thereby activating 
RAS with the help of activated KSR. 
RAS promotes the activation of RAF, leading to the activation of DSOR1, and ultimately to that 
of the MAP kinase Rolled (RL ). 
Rolled can activate transcription, both through inactivation of transcriptional co-repressors such as AOP, as well as through the activation of transcription factors such as the ETS-domain-containing protein Pointed (PNT) (ONeill et al, 1994; Brunner et al, 1994). 
The activation of PNT is a major output of the pathway. It is either phosphorylated by MAP 
kinase to produce an active transcriptional activator (PointedP2), or transcriptionally induced by
MAP kinase to produce a constitutive transcriptional activator (PointedP1). 
Sprouty (STY) acts downstream of the receptor, but upstream of RAS1 and RAF, by recruiting 
GAP1 and blocking the ability of  DRK to bind to its positive effector. 
We have considered three typical initial states corresponding to 
i. ligands binding in wild-type signalling enabling situation (VEGF_signalling), 
ii. ligand binding in the presence of the inhibitor Sprouty (Sprouty_inhibition), 
iii. absence of ligand (No_signalling).